Pathway figure: Dihydrosphingosine driven enrichment of sphingolipids attenuates TGFB induced collagen synthesis in cardiac fibroblasts
Paper: Dihydrosphingosine driven enrichment of sphingolipids attenuates TGFβ induced collagen synthesis in cardiac fibroblasts. Ruth R. Magaye, et al. Int J Cardiol Heart Vasc. 2021 Aug;35:100837. PMC8264607, F9
Text mining of the figure suggests these Homo sapiens genes: SKI, TIMP1, TIMP2, COL11A1, S1PR1

Caption: DhSph driven increase in de novo sphingolipid synthesis inhibits collagen synthesis in NCFs by TGFβ. Exogenous dhSph drives the de novo sphingolipid synthesis pathway as indicated with the red arrows. DhCer and dhS1P (red squares) were increased the most. The increased activation of the de novo pathway was able to 1) inhibit TGFβ activated pSMAD2 and non-canonical pathway proteins such as pAkt and pRPS6, which also led to reduced expression of fibrotic gene markers such as TGFβ1 and TIMP1. (2) DhSph inhibited the S1PR1 agonist, SEW2871, induced collagen synthesis by reducing TGFβ1, TIMP1, CTGF, and TIMP2 mRNA expression, perhaps through a substrate- enzyme-receptor interaction. Illustrated using ChemDraw Professional 7.0 (Perkin Elmer, MA, USA).
